A drug

Properties
* Formula: C24H29O5. K
* Exact mass: 436.1652
* Mol weight: 436.58

Efficacy
* Antihypertensive, Prostaglandin I2 receptor agonist

Targets
* PTGIR

Pathways of the targets
* Neuroactive ligand-receptor interaction (hsa04080)
* Vascular smooth muscle contraction (hsa04270)

Name of this drug: Esuberaprost potassium (USAN)
KEGG drug D11446

Classification
* Target-based classification of drugs > G Protein-coupled receptors > Rhodopsin family > Prostacyclin > PTGIR

Comment
* Treatment of pulmonary arterial hypertension
* Chemical structure group: DG01839

Cross-references
* CAS: 1416252-97-5
* PubChem: 384585423
